Target: CMTM7
Organism: Homo sapiens
Identifier: Q96FZ5
Protein name: CKLF-like MARVEL transmembrane domain-containing protein 7

Regulation collected from pathway and interaction resources:
1. AR (Androgen receptor) regulates transcription of CMTM7 [HTRIdb; PMID 20610535]
2. Binding partners, no direction known: TMEM174 [HuRI, IntAct; PMID 32296183]

Intercellular roles and location: ecm, ligand, receptor, transmembrane